# Oxmetidine mesylate (USAN)
KEGG drug D05307

Properties:
Formula: C19H21N5O3S. (CH4SO3)2
Exact mass: 591.1127
Mol weight: 591.69

Efficacy:
Anti-ulcerative, H2 receptor antagonist

Targets:
HRH2

Interactions:
Drug interaction

Class:
Gastrointestinal agent
DG01975  Agents for peptic ulcer
DG01481  Histamine receptor H2 antagonist

Classification:
Drug groups > Gastrointestinal agent > DG01975  Agents for peptic ulcer > DG01481  Histamine receptor H2 antagonist > DG01225  Oxmetidine
Target-based classification of drugs > G Protein-coupled receptors > Rhodopsin family > Histamine > HRH2

Comment:
Chemical structure group: DG01225

Cross-references:
CAS: 84455-52-7
PubChem: 47207006
LigandBox: D05307
